EC 2.8.1.B3: tRNA-5-methyluridine54 2-sulfurtransferase (BRENDA)

Protein:
- Escherichia coli, Bacillus anthracis, Thermotoga maritima, Salmonella enterica, Bacillus subtilis, Bacillus subtilis PS832 [Wright 2002, Wright 2006, Kambampati 2000, Mueller 2001, Lauhon 2004, Waterman 2006, Noma 2009, Naumann 2005, Bender 2011, Martinez-Gomez 2011, Rajakovich 2012, Boschi-Muller 2013, Veerareddygari 2016]
- thiI (Q9X220); Thermotoga maritima, Thermotoga maritima ATCC 43589 [Neumann 2014]
- thiI (Q9X220) (thiI (Q9X220): cf. 2.8.1.4); Thermotoga maritima [Naumann 2013]

Natural substrates and products:
- ThiI is responsible for the formation of the modified base 4-thiouridine found at position 8 in some prokaryotic tRNAs. This base acts as a sensitive trigger for the response mechanism to UV exposure, providing protection against its damaging effects; Bacillus anthracis [Waterman 2006]
- the enzyme also displays an ATP diphosphatase activity for the adenylation of uridine; Escherichia coli [Boschi-Muller 2013]
- the enzyme is not able to enhance cysteine desulfurase NifZ activity of sulfide or alanine formation; Bacillus subtilis, Bacillus subtilis PS832 [Rajakovich 2012]
- three domains of ThiI are essential for the thiolation of tRNA: a THUMP domain that binds tRNA, an AANH domain that activates the uridine residue by adenylylation, and a rhodanese domain that transfers sulfur to the activated uridine residue. Only the rhodanese domain of the ThiI protein is required for a key thiolation reaction in the synthesis of thiamine, while the other two domains (THUMP and AANH) are dispensable; Escherichia coli [Bender 2011]
- sulfurtransferase IscS-SSH + adenylated-tRNA-uridine(position8) -> sulfurtransferase IscS-SH + tRNA-4-thiouridine(position8) + AMP; Escherichia coli, Thermotoga maritima, Bacillus subtilis, Bacillus subtilis PS832, Thermotoga maritima ATCC 43589 [Wright 2002, Naumann 2013, Rajakovich 2012, Neumann 2014, Veerareddygari 2016]
- sulfurtransferase IscS-SSH + adenylated-tRNA-uridine(position8) -> sulfurtransferase IscS-SH + tRNA-4-thiouridine(position8) + AMP (ThiI is a recipient of S(0) from IscS and catalyzes the ultimate sulfur transfer step in the biosynthesis of 4-thiouridine); Escherichia coli [Kambampati 2000]
- sulfurtransferase IscS-SSH + adenylated-tRNA-uridine(position8) -> sulfurtransferase IscS-SH + tRNA-4-thiouridine(position8) + AMP (the biosynthesis of 4-thiouridine in Escherichia coli tRNA requires the action of both the thiamine pathway enzyme ThiI and the cysteine desulfurase IscS. IscS catalyzes sulfur transfer from L-cysteine to ThiI, which utilizes MgATP2- to activate uridine 8 in tRNA and transfers sulfur to give s4U); Escherichia coli [Lauhon 2004]
- sulfurtransferase IscS-SSH + adenylated-tRNA-uridine(position8) => sulfurtransferase IscS-SH + tRNA-4-thiouridine(position8) + AMP; Escherichia coli [Boschi-Muller 2013]

Substrates and products:
- the RLD-containing protein ThiI also acts as a sulfur carrier for generating ThiS-COSH. ThiI accepts a persulfide sulfur from IscS, then transfers the sulfur for thiocarboxylate formation to the C-terminus of ThiS which is catalyzed by ThiF; Escherichia coli [Noma 2009]
- the enzyme also catalyzes the transfer of sulfur from thiosulfate to cyanide (EC 2.8.1.1); Escherichia coli [Wright 2002]
- sulfide + adenylated-tRNA-uridine(position8) -> tRNA-4-thiouridine(position8) + ? (sulfide is able to replace IscS/cysteine as a substrate for 4-thiouridine synthesis); Escherichia coli [Lauhon 2004]
- sulfurtransferase IscS-SSH + adenylated-tRNA-uridine(position8) -> sulfurtransferase IscS-SH + tRNA-4-thiouridine(position8) + AMP; Escherichia coli [Noma 2009]
- sulfurtransferase IscS-SSH + adenylated-tRNA-uridine(position8) -> sulfurtransferase IscS-SH + tRNA-4-thiouridine(position8) + AMP (Cys456 bears a persulfide group upon incubation with sulfurtransferase IscS and cysteine, no intermediate sulfur carrier protein is chemically required); Escherichia coli [Wright 2006]
- sulfurtransferase IscS-SSH + adenylated-tRNA-uridine(position8) -> sulfurtransferase IscS-SH + tRNA-4-thiouridine(position8) + AMP (ThiI receives the sulfur transferred from the persulfide group of the sulfurtransferase IscS. Formation of a disulfide bond between Cys-344 and Cys-456 of ThiI. Evidence for the persulfidedisulfidethiol cycle at Cys-456 of ThiI); Escherichia coli [Wright 2002]
- sulfurtransferase IscS-SSH + adenylated-tRNA-uridine(position8) -> sulfurtransferase IscS-SH + tRNA-4-thiouridine(position8) + AMP (sulfane sulfur generated by IscS is transferred sequentially to ThiI and then to tRNA during the in vitro synthesis of 4-thiouridine); Escherichia coli [Kambampati 2000]
- sulfurtransferase IscS-SSH + adenylated-tRNA-uridine(position8) -> sulfurtransferase IscS-SH + tRNA-4-thiouridine(position8) + AMP (the biosynthesis of 4-thiouridine in Escherichia coli tRNA requires the action of both the thiamin pathway enzyme ThiI and the cysteine desulfurase IscS. IscS catalyzes sulfur transfer from L-cysteine to ThiI, which utilizes MgATP2- to activate uridine 8 in tRNA and transfers sulfur to give s4U. Outside of the modified uridine 8, there is no primary sequence requirement for substrate recognition. However, the secondary and tertiary structure restrictions appear sufficient to explain why s4U modification is limited in the cell to tRNA); Escherichia coli [Lauhon 2004]
- sulfurtransferase IscS-SSH + adenylated-tRNA-uridine(position8) -> sulfurtransferase IscS-SH + tRNA-4-thiouridine(position8) + AMP (two mechanisms for the sulfur transfer mediated by ThiI are proposed: A. mechanism providing for the direct nucleophilic attack on an activated uridine species by the terminal sulfur of the persulfide on Cys-456 of ThiI. B. mechanism in which ThiI functions to generate hydrogen sulfide, which subsequently serves as the nucleophile to displace the activated oxygen of uridine 8); Escherichia coli [Mueller 2001]

Metals and ions:
- Mg2+ (required); Thermotoga maritima [Naumann 2013]

Inhibitors (-):
- 5-[((2-iodoacetamido)ethyl)amino]naphthalene sulfonic acid (irreversible inhibition. Both ATP and tRNA can protect ThiI from inhibition); Escherichia coli [Kambampati 2000]
- Sulfide (optimal sulfide concentration for 4-thiouridine modification of tRNAPhe is about 50 mM. Higher sulfide concentrations are inhibitory); Escherichia coli [Lauhon 2004]

Function:
- malfunction (Bacillus subtilis strains lacking thiI display a specific disruption in the C-4 thiolation of the uridine base at position 8 of tRNA synthesis); Bacillus subtilis [Rajakovich 2012]
- malfunction (thiI mutants are auxotrophic for thiamine, specifically for the thiazole component of this essential vitamin); Escherichia coli [Bender 2011]
- metabolism (ThiI is a bifunctional enzyme required for the synthesis of both the 4-thiouridine modification in tRNA and the thiazole moiety of thiamine. In 4-thiouridine biosynthesis, ThiI adenylates the tRNA uridine and transfers sulfur from a persulfide formed on the protein. The C-terminal rhodanese domain of ThiI is sufficient for thiazole synthesis in vivo); Salmonella enterica [Martinez-Gomez 2011]
- metabolism (the enzyme is crucial for the formation of C-4 thiolation of the uridine base at position 8 of tRNA modification in tRNA); Bacillus subtilis [Rajakovich 2012]

Variants:
- C108/202/207/344A (the mutant enzyme is 2900fold less active than the wild-type enzyme); Escherichia coli [Wright 2006]
- C108A (mutation has no significant effect on ThiI activity); Escherichia coli [Mueller 2001]
- C108A/C202A/C207A (the mutant is fully active); Escherichia coli [Veerareddygari 2016]
- C202A (mutation has no significant effect on ThiI activity); Escherichia coli [Mueller 2001]
- C344A (mutation results in the loss of function in vivo and a 2700fold reduction in activity measured in vitro); Escherichia coli [Mueller 2001]
- C456A (mutation impairs this sulfurtransferase activity. ThiI is incapable of supporting generation of 4-thiouridine in tRNA both in vitro and in vivo); Escherichia coli [Wright 2002]
- C456S (the mutant is not able to restore growth of a thiI mutant strain in minimal medium suggesting that C456 is required for thiazole synthesis in vivo); Salmonella enterica [Martinez-Gomez 2011]

Subunits:
- x * 44000; Thermotoga maritima [Naumann 2013]
- x * 44000, SDS-PAGE; Thermotoga maritima [Naumann 2013]
- x * 57000, SDS-PAGE; Escherichia coli [Naumann 2005]
- x * 57500, SDS-PAGE; Escherichia coli [Veerareddygari 2016]
- x 45400, SDS-PAGE; Bacillus subtilis [Rajakovich 2012]

Molecular weight:
- 44000 Da (x * 44000); Thermotoga maritima [Naumann 2013]
- 57000 Da (x * 57000, SDS-PAGE); Escherichia coli [Naumann 2005]
- 57500 Da (x * 57500, SDS-PAGE); Escherichia coli [Veerareddygari 2016]

pH optimum:
- 8 (assay at); Escherichia coli [Kambampati 2000]
- 8.5 (assay at); Escherichia coli [Mueller 2001]

Temperature optimum:
- 25 °C (assay at); Escherichia coli [Kambampati 2000]
- 37 °C (assay at); Escherichia coli [Mueller 2001]

Stability:
- tRNA protects ThiI from proteolysis; Escherichia coli [Kambampati 2000]

Crystal structure:
- crystal structure of Bacillus anthracis ThiI in complex with AMP; Bacillus anthracis [Waterman 2006]
- in complex with a truncated tRNA, sitting drop vapor diffusion method, using 2 M sodium formate, 100 mM sodium citrate, pH 4.6, 2 mM dithiothreitol; Thermotoga maritima [Neumann 2014]
- in complex with RNA (truncated tRNAPhe), sitting drop vapor diffusion method, using 2 M sodium formate, 100 mM sodium citrate pH 4.6, 2 mM dithiothreitol, at 20°C; Thermotoga maritima [Naumann 2013]
- sitting drop vapor diffusion method, using 2.0 M sodium formate, 100 mM sodium citrate pH 4.6, 2 mM dithiothreitol; Thermotoga maritima [Naumann 2013]
- THiI-tRNA complex and selenium-ThiI-tRNA complex, 3.1 A resolution; Thermotoga maritima [Naumann 2005]

Cloning:
- expressed in Escherichia coli; Thermotoga maritima [Naumann 2013, Neumann 2014]
- expressed in Escherichia coli Arctic Express cells; Bacillus subtilis [Rajakovich 2012]
- expressed in Escherichia coli BL21(DE3)pLysS cells; Thermotoga maritima [Naumann 2013]

Purification:
- ammonium sulfate precipitation, Ni-NTA column chromatography and Sephacryl S-200 gel filtration; Bacillus subtilis [Rajakovich 2012]
- DEAE-Sepharose column chromatography and Superdex 75 gel filtration; Thermotoga maritima [Naumann 2013]
- MBP-fusion protein; Escherichia coli, Thermotoga maritima [Naumann 2005]

Names used:
- 4-thiouridine synthetase; Thermotoga maritima, Escherichia coli [Naumann 2013, Neumann 2014, Veerareddygari 2016]
- s4U-thiolase; Escherichia coli [Boschi-Muller 2013]
- s4US; Escherichia coli [Veerareddygari 2016]
- ThiI; Escherichia coli, Bacillus anthracis, Thermotoga maritima, Salmonella enterica, Bacillus subtilis [Wright 2002, Kambampati 2000, Mueller 2001, Waterman 2006, Noma 2009, Naumann 2005, Naumann 2013, Bender 2011, Martinez-Gomez 2011, Rajakovich 2012, Boschi-Muller 2013, Neumann 2014, Veerareddygari 2016]

References:
[Wright 2002] Wright, C.M.; Palenchar, P.M. Mueller, E.G.: A paradigm for biological sulfur transfers via persulfide groups: a persulfide-disulfide-thiol cycle in 4-thiouridine biosynthesis. (2002), Chem. Commun. (Camb. ), 2002, 2708-2709.
[Wright 2006] Wright, C.M.; Christman, G.D.; Snellinger, A.M.; Johnston, M.V.; Mueller, E.G. Direct evidence for enzyme persulfide and disulfide intermediates during 4-thiouridine biosynthesis (2006), Chem. Commun. (Camb. ), 2006, 3104-3106.
[Kambampati 2000] Kambampati, R.; Lauhon, C.T. Evidence for the transfer of sulfane sulfur from IscS to ThiI during the in vitro biosynthesis of 4-thiouridine in Escherichia coli tRNA (2000), J. Biol. Chem., 275, 10727-10730.
[Mueller 2001] Mueller, E.; Palenchar, P.; Buck, C. The role of the cysteine residues of ThiI in the generation of 4-thiouridine in tRNA (2001), J. Biol. Chem., 276, 33588-33595.
[Lauhon 2004] Lauhon, C.; Erwin, W.; Ton, G. Substrate specificity for 4-thiouridine modification in Escherichia coli (2004), J. Biol. Chem., 279, 23022-23029.
[Waterman 2006] Waterman, D.; Ortiz-Lombardi­a, M.; Fogg, M.; Koonin, E.; Antson, A. Crystal structure of Bacillus anthracis ThiI, a tRNA-modifying enzyme containing the predicted RNA-binding THUMP domain (2006), J. Mol. Biol., 356, 97-110.
[Noma 2009] Noma, A.; Sakaguchi, Y.; Suzuki, T. Mechanistic characterization of the sulfur-relay system for eukaryotic 2-thiouridine biogenesis at tRNA wobble positions (2009), Nucleic Acids Res., 37, 1335-1352.
[Naumann 2005] Naumann, P.-T. Versuche zur Strukturaufklärung bakterieller Thiouridin Synthetasen (2005), PH. D. Thesis Universität Göttingen, 2005, 0000.
[Naumann 2013] Naumann, P.T.; Lauhon, C.T.; Ficner, R. Purification, crystallization and preliminary crystallographic analysis of a 4-thiouridine synthetase-RNA complex (2013), Acta Crystallogr. Sect. F, 69, 421-424.
[Bender 2011] Bender, R. The danger of annotation by analogy: Most thiI genes play no role in thiamine biosynthesis (2011), J. Bacteriol., 193, 4574-4575.
[Martinez-Gomez 2011] Martinez-Gomez, N.C.; Palmer, L.D.; Vivas, E.; Roach, P.L.; Downs, D.M. The rhodanese domain of ThiI is both necessary and sufficient for synthesis of the thiazole moiety of thiamine in Salmonella enterica (2011), J. Bacteriol., 193, 4582-4587.
[Rajakovich 2012] Rajakovich, L.J.; Tomlinson, J.; Dos Santos, P.C. Functional analysis of Bacillus subtilis genes involved in the biosynthesis of 4-thiouridine in tRNA (2012), J. Bacteriol., 194, 4933-4940.
[Boschi-Muller 2013] Boschi-Muller, S.; Motorin, Y. Chemistry enters nucleic acids biology: enzymatic mechanisms of RNA modification (2013), Biochemistry, 78, 1392-1404.
[Neumann 2014] Neumann, P.; Lakomek, K.; Naumann, P.T.; Erwin, W.M.; Lauhon, C.T.; Ficner, R. Crystal structure of a 4-thiouridine synthetase-RNA complex reveals specificity of tRNA U8 modification (2014), Nucleic Acids Res., 42, 6673-6685.
[Veerareddygari 2016] Veerareddygari, G.R.; Klusman, T.C.; Mueller, E.G. Characterization of the catalytic disulfide bond in E. coli 4-thiouridine synthetase to elucidate its functional quaternary structure (2016), Protein Sci., 25, 1737-1743.